Reaction: H+ + NADPH + O2 + Butyrophenone <-> H2O + NADP+ + Phenyl butyrate (SABIO-RK)

Pseudomonas fluorescens: 4-hydroxyacetophenone monooxygenase (EC 1.14.13.84).
  - Butyrophenone + H+ + O2 + NADPH => NADP+ + H2O + Phenyl butyrate; rate law Michaelis-Menten; recombinant; pH 7.5, 30 °C; concentration(Butyrophenone) 0 to 0.02 M, concentration(NADPH) 0.00025 M, kcat/Km(Butyrophenone) 600 M^-1 s^-1, kcat 1.2 ± 0.3 s^-1, Km(Butyrophenone) 0.002 ± 0.0007 M